citST-yflP
Bacillus subtilis 168, DBTBS 4.1

Genes
Genes Synonyms Direction Genome position Function COG ID
citS yflR + 830945..832573 COG3290T
citT yflQ + 832545..833225 COG4565KT
yflP
+ 833228..834187 COG3181S

Operon evidence: Northern blotting
Reference: Yamamoto H, et al. (2000), BSORF
Comments: Yamamoto et al. propose a citST operon.

Promoters

No Data

Terminator

Terminator sequence Absolute position Position from stop codon Free energy [kcal/mol] Downstream of
TAAAATCCCGACATCCCGGGATTTTTTTCATGCCGA
     >>>>>      <<<<<
834190..834205
3..18
-8.9
yflP
